Automatic matches of the figure's words to Homo sapiens gene names (unchecked): APC, IL10, PDCD1, CD274

Caption: Mechanism of the PD pathway in driving tumor-associated immune evasion. Tumor cells, tumor-associated antigen-presenting cells (APCs), and stromal cells upregulate PD-L1 in response to ongoing immune responses, mainly through the action of IFN-γ. The ligation of PD-1 by PD-L1 delivers inhibitory signals to T cells, leading to T cell anergy, functional exhaustion, and apoptosis. PD-1-PD-L1 interaction also favors conversion of T cells to the regulatory T cell (Treg) phenotype with secretion of inhibitory cytokines, such as IL-10. PD-1 on myeloid cells also impairs dendritic cell functions. In addition, PD-L1 reversed signaling on tumor cells can serve as a “Molecular Shield” protecting tumor cells from CTL-mediated killing. IFN-γR: IFN-γ receptor
Paper: PD-1, PD-L1 (B7-H1) and Tumor-Site Immune Modulation Therapy: The Historical Perspective. Jun Wang, et al. J Hematol Oncol. 2017;10:34. PMC5267378, Fig. 2
Pathway figure: Mechanism of the PD pathway in driving tumor-associated immune evasion
